Phosphorylation of MRE11 by PLK1 and CK2 inhibits double-strand break repair via homologous recombination (Human).
Organism: Homo sapiens
Type: Gene Ontology causal activity model

Activities:
1. protein serine/threonine kinase activity, enabled by PLK1 [direct assay: PMID 28512243]
   input: MRE11 [PMID 28512243]
   part of: negative regulation of double-strand break repair via homologous recombination [PMID 28512243]
   provides input for step 2 (CSNK2A1 protein serine/threonine kinase activity) [direct assay: PMID 28512243]
2. protein serine/threonine kinase activity, enabled by CSNK2A1 [direct assay: PMID 28512243]
   input: MRE11 [PMID 28512243]
   part of: negative regulation of double-strand break repair via homologous recombination [PMID 28512243]
   directly negatively regulates (-) step 4 (MRE11 3'-5'-DNA exonuclease activity) [direct assay: PMID 28512243]; step 3 (MRE11 DNA endonuclease activity) [direct assay: PMID 28512243]
3. DNA endonuclease activity, enabled by MRE11 [direct assay: PMID 27814491, PMID 27889449]
   occurs in: site of double-strand break [PMID 15916964, PMID 30612738]
   part of: double-strand break repair via homologous recombination [PMID 29670289, PMID 30612738]
4. 3'-5'-DNA exonuclease activity, enabled by MRE11 [direct assay: PMID 26240375, PMID 27889449]
   occurs in: site of double-strand break [PMID 15916964, PMID 30612738]
   part of: double-strand break repair via homologous recombination [PMID 29670289, PMID 30612738]

Gene products: CSNK2A1, MRE11, PLK1